MNXR103379: Pyruvate decarboxylase

Reaction: CO2 (MNXM13) + acetaldehyde (MNXM75) = H(+) (MNXM1) + pyruvate (MNXM23)
Mass and charge balanced.
EC numbers: 4.1.1.1 (pyruvate decarboxylase); 4.1.1.7 (benzoylformate decarboxylase); 4.1.1.74 (indolepyruvate decarboxylase); 4.1.1.82 (phosphonopyruvate decarboxylase)

The same reaction in each source database:
- BiGG PYRDC (Pyruvate decarboxylase): Acetaldehyde + CO2 CO2 = H+ + Pyruvate
- BiGG PYRDC_1 (Pyruvate carboxy-lyase (acetaldehyde-forming)): Acetaldehyde + CO2 CO2 = H+ + Pyruvate
- KEGG R00224 (pyruvate carboxy-lyase (acetaldehyde-forming)): Pyruvate <=> Acetaldehyde + CO2
- MetaCyc RXN-6161: pyruvate + H+ => acetaldehyde + CO2
- Rhea 45484: pyruvate + H(+) = acetaldehyde + CO2
- SABIO-RK 596: Pyruvate = CO2 + Acetaldehyde
- ModelSEED rxn00168 (pyruvate carboxy-lyase (acetaldehyde-forming); Pyruvate carboxy-lyase; R00224; pyruvate decarboxylase; pyruvatedecarboxylase): Pyruvate + H+ = CO2 + Acetaldehyde
- ModelSEED rxn24132 (RXN-6161.n; Pyruvate carboxy-lyase; pyruvate carboxy-lyase (acetaldehyde-forming); pyruvate decarboxylase; pyruvatedecarboxylase): Pyruvate + H+ = CO2 + Acetaldehyde
- ModelSEED rxn28118 (RXN-6161.m; Pyruvate carboxy-lyase; pyruvate carboxy-lyase (acetaldehyde-forming); pyruvate decarboxylase; pyruvatedecarboxylase): Pyruvate + H+ = CO2 + Acetaldehyde
- VMH PYRDC: h + Pyruvate => Carbon dioxide + Acetaldehyde
